LIG3-XRCC1
Signalling relations curated in SPIKE. Organism: Homo sapiens.

Complex with members: LIG3, XRCC1
Downstream: LIG3-XRCC1 activates (+) Damage processing by dephosphorylation [Auclair 2009, PMID 19440044]